Role of Myosin IIA/VII/IX/X in L
Myosins, an Underestimated Player in the Infectious Cycle of Pathogenic Bacteria. Margaux Pillon, et al. Int J Mol Sci. 2021 Jan;22(2):615. PMC7826972, F5

Role of Myosin IIA/VII/IX/X in L. monocytogenes and S. flexneri cell invasion and cell-to-cell spreading. S. flexneri (in light green, lower panel) entry on the basal side of epithelial cells by membrane ruffling is regulated by myosin IX. Specifically, Myo9b RhoGAP domain triggers the inactivation of RhoC, a Rho GTPase that activates actin polymerization, to stop protrusion formation/extension. Upon entering, Shigella is released into the cell cytosol and triggers the formation of an actin structure called “actin tail” at one pole to acquire actin-based intra- and intercell motility. Myosin X, as well as myosin IIa, promotes this step. Specifically, myosin X binds the membrane through its four-point-one, ezrin, radixin, moesin (FERM) domain and actin through its head domain. The motor domain activity is used as a strength to form the protrusion and “push” bacteria toward the neighboring cell. L. monocytogenes (in purple, upper panel) entry at the apical side of epithelial cells is induced by injection of bacterial effectors (in dark purple) inside the host cell cytoplasm that trigger actin polymerization and subsequent membrane ruffling. Entry of L. monocytogenes is facilitated by myosin VII/vezatin/cell adhesion complex pathway, which stabilizes membrane protrusions at the entry site of the bacteria. Conversely, membrane ruffling is balanced by myosin II to ensure the optimal enclosure of the bacteria inside the intracellular vacuole. Bacterial listeriolysin O (LLO) toxin lyses the vacuolar membrane, thus releasing L. monocytogenes in the cell cytosol. Here, bacteria promote the polymerization of actin at one of its poles, in an actin tail structure, which makes bacteria motile in order to escape cytosolic defenses such as autophagy and to spread to nearby cells. Similar to S. flexneri, myosin X plays a key role in this cell-to-cell spreading process.
